UDP-N-acetyl-alpha-D-glucosamine biosynthesis in Polaromonas naphthalenivorans (strain CJ2)

Class: Nucleotide-sugar biosynthesis

Sub-pathway: N-acetyl-alpha-D-glucosamine 1-phosphate from alpha-D-glucosamine 6-phosphate (route II)
Step 2 of 2: Bifunctional protein GlmU, gene glmU (Pnap_0533), UniProt A1VJM6, EC 2.7.7.23, 2.3.1.157
  alpha-D-glucosamine 1-phosphate + acetyl-CoA = N-acetyl-alpha-D-glucosamine 1-phosphate + CoA + H(+) [RHEA:13725]
  N-acetyl-alpha-D-glucosamine 1-phosphate + UTP + H(+) = UDP-N-acetyl-alpha-D-glucosamine + diphosphate [RHEA:13509]
  Cofactors: Mg(2+)
  Location: Cytoplasm
  Function: Catalyzes the last two sequential reactions in the de novo biosynthetic pathway for UDP-N-acetylglucosamine (UDP-GlcNAc). The C-terminal domain catalyzes the transfer of acetyl group from acetyl coenzyme A to glucosamine-1-phosphate (GlcN-1-P) to produce N-acetylglucosamine-1-phosphate (GlcNAc-1-P), which is converted into UDP-GlcNAc by the transfer of uridine 5-monophosphate (from uridine 5-triphosphate), a reaction catalyzed by the N-terminal domain.
  Evidence for the pathway: by sequence model

Sub-pathway: UDP-N-acetyl-alpha-D-glucosamine from N-acetyl-alpha-D-glucosamine 1-phosphate
Step 1 of 1: Bifunctional protein GlmU, gene glmU (Pnap_0533), UniProt A1VJM6, EC 2.7.7.23, 2.3.1.157
  alpha-D-glucosamine 1-phosphate + acetyl-CoA = N-acetyl-alpha-D-glucosamine 1-phosphate + CoA + H(+) [RHEA:13725]
  N-acetyl-alpha-D-glucosamine 1-phosphate + UTP + H(+) = UDP-N-acetyl-alpha-D-glucosamine + diphosphate [RHEA:13509]
  Cofactors: Mg(2+)
  Location: Cytoplasm
  Evidence for the pathway: by sequence model
